Diaminopimelate decarboxylase

Organism: Arabidopsis thaliana

Subunits:
Diaminopimelate decarboxylase 1, chloroplastic (LYSA1, UniProt Q949X7), EC 4.1.1.20. Specifically catalyzes the decarboxylation of meso-diaminopimelate (meso-DAP) to L-lysine.
Diaminopimelate decarboxylase 2, chloroplastic (LYSA2, UniProt Q94A94), EC 4.1.1.20. Specifically catalyzes the decarboxylation of meso-diaminopimelate (meso-DAP) to L-lysine.

Reactions catalysed:
meso-diaminopimelate + Hydrogen Ion => L-Lysine + Carbon dioxide